PIK3R5 (Homo sapiens): relations recorded in HumanCyc
These relations were computed from reaction records, so a cited paper may support only one of the underlying steps.

PIK3R5 catalyses a step that follows the step catalysed by INPP5E [PMID 7624799, 7713498, 7721860, 7761412, 8246984, 9113989 and 5 more]; INPP5F [PMID 11274189].
PIK3R5 catalyses a step that precedes the step catalysed by INPP4A [PMID 7608176, 7624799, 8132601, 9113989, 9286278, 9295334 and 12 more]; INPP4B [PMID 7608176, 7624799, 9113989, 9286278, 9295334, 9514948 and 11 more]; INPP5E [PMID 2174051, 7624799, 7713498, 8246984, 9113989, 10358929 and 3 more]; INPP5F [PMID 11274189, 12507995].